Glucose-6-phosphate isomerase (pgi, b4025, UniProt P0A6T1); also called GPI, Phosphoglucose isomerase, PGI, Phosphohexose isomerase, PHI

Organism: Escherichia coli K-12 MG1655
EC: 5.3.1.9
Location: Cytoplasm
General function: Involved in glucose-6-phosphate isomerase activity
Specific function: D-glucose 6-phosphate = D-fructose 6- phosphate

Pathways
Amino sugar and nucleotide sugar metabolism III (PW000895); Gluconeogenesis from L-malic acid (PW000819); O-antigen building blocks biosynthesis (PW002089); Starch and sucrose metabolism (PW000941); colanic acid building blocks biosynthesis (PW000951); glycerol metabolism (PW000914); glycerol metabolism II (PW000915); glycerol metabolism III (sn-glycero-3-phosphoethanolamine) (PW000916); glycerol metabolism IV (glycerophosphoglycerol) (PW000917); glycerol metabolism V (glycerophosphoserine) (PW000918); glycolysis and pyruvate dehydrogenase (PW000785); peptidoglycan biosynthesis I (PW000906); peptidoglycan biosynthesis I 2 (PW002062)

Reactions
Glucose 6-phosphate => Fructose 6-phosphate (PMID 22102590)
D-tagatofuranose 6-phosphate => β-D-glucose 6-phosphate
β-D-glucose 6-phosphate <=> D-tagatofuranose 6-phosphate

Metabolites
β-D-glucose 6-phosphate; Alpha-D-glucose 6-phosphate; beta-D-Fructose 6-phosphate; beta-D-Glucose 6-phosphate; D-tagatofuranose 6-phosphate; Fructose 6-phosphate; Glucose 6-phosphate

Gene Ontology
Function: catalytic activity; glucose-6-phosphate isomerase activity; intramolecular oxidoreductase activity; intramolecular oxidoreductase activity, interconverting aldoses and ketoses; isomerase activity
Process: alcohol metabolic process; gluconeogenesis; glucose catabolic process; glucose metabolic process; glycolysis; hexose metabolic process; metabolic process; monosaccharide metabolic process; small molecule metabolic process

References
PMID 8265357, PMID 9278503, PMID 2549364, PMID 16738553, PMID 1593646, PMID 18723842